2-chloroaniline
Mus musculus, Comparative Toxicogenomics Database, MeSH C025257

Interactions in context:
- 2-chloroaniline binds to and results in increased activity of AHR protein (PMID 11790108)
